Pathway: fatty acid beta-oxidation
Organism: Rattus norvegicus (Rat) (part 2 of 2)

Class: Lipid metabolism

Member: Trifunctional enzyme subunit beta, mitochondrial, gene Hadhb, UniProt Q60587, EC 2.3.1.16
  a 3-oxoacyl-CoA + CoA => an acyl-CoA + acetyl-CoA [RHEA:21564]
  a long-chain 3-oxo-fatty acyl-CoA + CoA => a long-chain fatty acyl-CoA + acetyl-CoA [RHEA:78899]
  a medium-chain 3-oxoacyl-CoA + CoA => a medium-chain fatty acyl-CoA + acetyl-CoA [RHEA:78903]
  3-oxoeicosanoyl-CoA + CoA => octadecanoyl-CoA + acetyl-CoA [RHEA:78599]
  3-oxooctadecanoyl-CoA + CoA => hexadecanoyl-CoA + acetyl-CoA [RHEA:35279]
  3-oxohexadecanoyl-CoA + CoA => tetradecanoyl-CoA + acetyl-CoA [RHEA:18161]
  3-oxotetradecanoyl-CoA + CoA => dodecanoyl-CoA + acetyl-CoA [RHEA:31091]
  3-oxododecanoyl-CoA + CoA => decanoyl-CoA + acetyl-CoA [RHEA:31183]
  3-oxodecanoyl-CoA + CoA => octanoyl-CoA + acetyl-CoA [RHEA:31087]
  3-oxooctanoyl-CoA + CoA => hexanoyl-CoA + acetyl-CoA [RHEA:31203]
  3-oxohexanoyl-CoA + CoA => butanoyl-CoA + acetyl-CoA [RHEA:31111]
  3-oxo-(11Z)-eicosenoyl-CoA + CoA => (9Z)-octadecenoyl-CoA + acetyl-CoA [RHEA:83099]
  3-oxo-(9Z-octadecenoyl)-CoA + CoA => (7Z)-hexadecenoyl-CoA + acetyl-CoA [RHEA:47400]
  3-oxo-(7Z-hexadecenoyl)-CoA + CoA => (5Z)-tetradecenoyl-CoA + acetyl-CoA [RHEA:47444]
  3-oxo-(5Z-tetradecenoyl)-CoA + CoA => (3Z)-dodecenoyl-CoA + acetyl-CoA [RHEA:47460]
  3-oxo-(11Z)-octadecenoyl-CoA + CoA => (9Z)-hexadecenoyl-CoA + acetyl-CoA [RHEA:83251]
  3-oxo-(9Z-hexadecenoyl)-CoA + CoA => (7Z)-tetradecenoyl-CoA + acetyl-CoA [RHEA:82935]
  3-oxo-(7Z)-tetradecenoyl-CoA + CoA => (5Z)-dodecenoyl-CoA + acetyl-CoA [RHEA:82943]
  3-oxo-(5Z)-dodecenoyl-CoA + CoA => (3Z)-decenoyl-CoA + acetyl-CoA [RHEA:83007]
  3-oxo-(6Z)-hexadecenoyl-CoA + CoA => (4Z)-tetradecenoyl-CoA + acetyl-CoA [RHEA:83135]
  3-oxo-(6Z)-octadecenoyl-CoA + CoA => (4Z)-hexadecenoyl-CoA + acetyl-CoA [RHEA:83219]
  3-oxo-(9Z)-eicosenoyl-CoA + CoA => (7Z)-octadecenoyl-CoA + acetyl-CoA [RHEA:83367]
  3-oxo-(7Z)-octadecenoyl-CoA + CoA => (5Z)-hexadecenoyl-CoA + acetyl-CoA [RHEA:83383]
  3-oxo-(5Z)-hexadecenoyl-CoA + CoA => (3Z)-tetradecenoyl-CoA + acetyl-CoA [RHEA:83399]
  3-oxo-(9Z,12Z)-octadecadienoyl-CoA + CoA => (7Z,10Z)-hexadecadienoyl-CoA + acetyl-CoA [RHEA:84447]
  3-oxo-(7Z,10Z)-hexadecadienoyl-CoA + CoA => (5Z,8Z)-tetradecadienoyl-CoA + acetyl-CoA [RHEA:84451]
  3-oxo-(8Z)-tetradecenoyl-CoA + CoA => (6Z)-dodecenoyl-CoA + acetyl-CoA [RHEA:84455]
  3-oxo-(6Z)-dodecenoyl-CoA + CoA => (4Z)-decenoyl-CoA(4-) + acetyl-CoA [RHEA:84459]
  3-oxo-(9Z,12Z,15Z)-octadecatrienoyl-CoA + CoA => (7Z,10Z,13Z)-hexadecatrienoyl-CoA + acetyl-CoA [RHEA:84695]
  3-oxo-(7Z,10Z,13Z)-hexadecatrienoyl-CoA + CoA => (5Z,8Z,11Z)-tetradecatrienoyl-CoA + acetyl-CoA [RHEA:84699]
  3-oxo-(8Z,11Z)-tetradecadienoyl-CoA + CoA => (6Z,9Z)-dodecadienoyl-CoA + acetyl-CoA [RHEA:84703]
  3-oxo-(6Z,9Z)-dodecadienoyl-CoA + CoA => (4Z,7Z)-decadienoyl-CoA + acetyl-CoA [RHEA:84707]
  3-oxo-(7Z)-decenoyl-CoA + CoA => (5Z)-octenoyl-CoA + acetyl-CoA [RHEA:84711]
  3-oxo-(6Z,9Z,12Z)-octadecatrienoyl-CoA + CoA => (4Z,7Z,10Z)-hexadecatrienoyl-CoA + acetyl-CoA [RHEA:84715]
  3-oxo-(6Z,9Z,12Z,15Z)-octadecatetraenoyl-CoA + CoA => (4Z,7Z,10Z,13Z)-hexadecatetraenoyl-CoA + acetyl-CoA [RHEA:84839]
  Location: Mitochondrion. Mitochondrion inner membrane. Mitochondrion outer membrane. Endoplasmic reticulum
  Function: Mitochondrial trifunctional enzyme catalyzes the last three of the four reactions of the mitochondrial beta-oxidation pathway. The mitochondrial beta-oxidation pathway is the major energy-producing process in tissues and is performed through cycles of four consecutive reactions. Each beta-oxidation cycle shortens the fatty acyl-CoA by two carbons, yielding one acetyl-CoA (for the citric acid cycle), one FADH(2), and one NADH (which donate electrons to the respiratory chain for ATP production). These cycles repeat until the chain is fully degraded to acetyl-CoA units. Among the enzymes involved in this pathway, the trifunctional protein, responsible for the hydration, dehydrogenation, and thiolysis steps, shows specificity for long-chain fatty acids, such as those from dietary and stored fats. Mitochondrial trifunctional enzyme is a heterotetrameric complex composed of two proteins, the trifunctional enzyme subunit alpha/HADHA carries the 2,3-enoyl-CoA hydratase and the 3-hydroxyacyl-CoA dehydrogenase activities while the trifunctional enzyme subunit beta/HADHB described here bears the 3-ketoacyl-CoA thiolase activity. These activities have been experimentally confirmed on a few substrates derived from beta-oxidation of long-chain saturated fatty acids such as palmitate (hexadecanoate) and laurate (dodecanoate). In addition, based on its established catalytic mechanism, and combined genetic interaction or mutant phenotype evidence, it is predicted to act also on other substrates, including long-chain unsaturated fatty acids such as oleate (9Z-octadecenoate), linoleate (9Z,12Z-octadecadienoate), linolenate (9Z,12Z,15Z-octadecatrienoate), and others.
  Evidence for the pathway: by similarity
Member: 3-hydroxyacyl-CoA dehydrogenase type-2, gene Hsd17b10, UniProt O70351, EC 1.1.1.35, 1.1.1.62, 1.1.1.239, 1.1.1.178, 1.1.1.53, 1.1.1.159
  a (3S)-3-hydroxyacyl-CoA + NAD(+) <=> a 3-oxoacyl-CoA + NADH + H(+) [RHEA:22432]
  (2S,3S)-3-hydroxy-2-methylbutanoyl-CoA + NAD(+) => 2-methyl-3-oxobutanoyl-CoA + NADH + H(+) [RHEA:13281]
  testosterone + NAD(+) => androst-4-ene-3,17-dione + NADH + H(+) [RHEA:14929]
  17beta-hydroxy-5alpha-androstan-3-one + NADH + H(+) => 5alpha-androstane-3alpha,17beta-diol + NAD(+) [RHEA:42004]
  17beta-estradiol + NAD(+) => estrone + NADH + H(+) [RHEA:24612]
  cholate + NAD(+) => 3alpha,12alpha-dihydroxy-7-oxo-5beta-cholanate + NADH + H(+) [RHEA:19409]
  (3S)-3-hydroxybutanoyl-CoA + NAD(+) <=> acetoacetyl-CoA + NADH + H(+) [RHEA:30799]
  (3S)-hydroxyoctanoyl-CoA + NAD(+) <=> 3-oxooctanoyl-CoA + NADH + H(+) [RHEA:31195]
  (3S)-hydroxyhexadecanoyl-CoA + NAD(+) <=> 3-oxohexadecanoyl-CoA + NADH + H(+) [RHEA:31159]
  17beta-hydroxy-5alpha-androstan-3-one + NAD(+) => 5alpha-androstan-3,17-dione + NADH + H(+) [RHEA:41992]
  5alpha-pregnan-20beta-ol-3-one + NAD(+) => 5alpha-pregnane-3,20-dione + NADH + H(+) [RHEA:42008]
  3alpha-hydroxy-5alpha-pregnan-20-one + NAD(+) => 5alpha-pregnane-3,20-dione + NADH + H(+) [RHEA:41980]
  cortisone + NAD(+) => 17alpha-hydroxypregn-4-en-3,11,20-trione-21-al + NADH + H(+) [RHEA:42016]
  11-dehydrocorticosterone + NAD(+) => pregn-4-ene-3,11,20,21-tetraone + NADH + H(+) [RHEA:42020]
  cortisol + NAD(+) => 11beta,17alpha-dihydroxypregn-4-ene-3,20,21-trione + NADH + H(+) [RHEA:42012]
  chenodeoxycholate + NAD(+) => 7-oxolithocholate + NADH + H(+) [RHEA:42036]
  ursodeoxycholate + NAD(+) => 7-oxolithocholate + NADH + H(+) [RHEA:42028]
  3beta,7beta-dihydroxy-5beta-cholan-24-oate + NAD(+) => 3beta-hydroxy-7-oxo-5beta-cholan-24-oate + NADH + H(+) [RHEA:42024]
  Location: Mitochondrion. Mitochondrion matrix, mitochondrion nucleoid
  Function: Mitochondrial dehydrogenase involved in pathways of fatty acid, branched-chain amino acid and steroid metabolism. Acts as (S)-3-hydroxyacyl-CoA dehydrogenase in mitochondrial fatty acid beta-oxidation, a major degradation pathway of fatty acids. Catalyzes the third step in the beta-oxidation cycle, namely the reversible conversion of (S)-3-hydroxyacyl-CoA to 3-ketoacyl-CoA. Preferentially accepts straight medium- and short-chain acyl-CoA substrates with highest efficiency for (3S)-hydroxybutanoyl-CoA. Acts as 3-hydroxy-2-methylbutyryl-CoA dehydrogenase in branched-chain amino acid catabolic pathway. Catalyzes the oxidation of 3-hydroxy-2-methylbutanoyl-CoA into 2-methyl-3-oxobutanoyl-CoA, a step in isoleucine degradation pathway. Has hydroxysteroid dehydrogenase activity toward steroid hormones and bile acids. Catalyzes the oxidation of 3alpha-, 17beta-, 20beta- and 21-hydroxysteroids and 7alpha- and 7beta-hydroxy bile acids. Oxidizes allopregnanolone/brexanolone at the 3alpha-hydroxyl group, which is known to be critical for the activation of gamma-aminobutyric acid receptors (GABAARs) chloride channel. Has phospholipase C-like activity toward cardiolipin and its oxidized species. Likely oxidizes the 2'-hydroxyl in the head group of cardiolipin to form a ketone intermediate that undergoes nucleophilic attack by water and fragments into diacylglycerol, dihydroxyacetone and orthophosphate. Has higher affinity for cardiolipin with oxidized fatty acids and may degrade these species during the oxidative stress response to protect cells from apoptosis. By interacting with intracellular amyloid-beta, it may contribute to the neuronal dysfunction associated with Alzheimer disease (AD). Essential for structural and functional integrity of mitochondria.
  Function: In addition to mitochondrial dehydrogenase activity, moonlights as a component of mitochondrial ribonuclease P, a complex that cleaves tRNA molecules in their 5'-ends. Together with TRMT10C/MRPP1, forms a subcomplex of the mitochondrial ribonuclease P, named MRPP1-MRPP2 subcomplex, which displays functions that are independent of the ribonuclease P activity. The MRPP1-MRPP2 subcomplex catalyzes the formation of N(1)-methylguanine and N(1)-methyladenine at position 9 (m1G9 and m1A9, respectively) in tRNAs; HSD17B10/MRPP2 acting as a non-catalytic subunit. The MRPP1-MRPP2 subcomplex also acts as a tRNA maturation platform: following 5'-end cleavage by the mitochondrial ribonuclease P complex, the MRPP1-MRPP2 subcomplex enhances the efficiency of 3'-processing catalyzed by ELAC2, retains the tRNA product after ELAC2 processing and presents the nascent tRNA to the mitochondrial CCA tRNA nucleotidyltransferase TRNT1 enzyme. Associates with mitochondrial DNA complexes at the nucleoids to initiate RNA processing and ribosome assembly.
  Evidence for the pathway: by similarity
Member: Peroxisomal multifunctional enzyme type 2, gene Hsd17b4, UniProt P97852, EC 1.1.1.n12, 4.2.1.107, 4.2.1.119
  a (2E)-enoyl-CoA + H2O => a (3R)-3-hydroxyacyl-CoA [RHEA:26526]
  a (3R)-3-hydroxyacyl-CoA + NAD(+) => a 3-oxoacyl-CoA + NADH + H(+) [RHEA:32711]
  a very-long-chain (2E)-enoyl-CoA + H2O => a very-long-chain (3R)-3-hydroxyacyl-CoA [RHEA:45812]
  (2E)-triacontenoyl-CoA + H2O => (3R)-hydroxytriacontanoyl-CoA [RHEA:39235]
  (2E)-octacosenoyl-CoA + H2O => (3R)-hydroxyoctacosanoyl-CoA [RHEA:39223]
  (2E)-hexacosenoyl-CoA + H2O => (3R)-hydroxyhexacosanoyl-CoA [RHEA:39211]
  (2E)-tetracosenoyl-CoA + H2O => (3R)-hydroxytetracosanoyl-CoA [RHEA:39199]
  (2E,17Z)-hexacosadienoyl-CoA + H2O => (3R)-hydroxy-(17Z)-hexacosenoyl-CoA [RHEA:83119]
  (2E,15Z)-tetracosadienoyl-CoA + H2O => (3R)-hydroxy-(15Z)-tetracosenoyl-CoA [RHEA:39271]
  (2E,6Z,9Z,12Z,15Z,18Z)-tetracosahexaenoyl-CoA + H2O => (3R)-hydroxy-(6Z,9Z,12Z,15Z,18Z)-tetracosapentaenoyl-CoA [RHEA:84379]
  (2E,6Z,9Z,12Z,15Z,18Z,21Z)-tetracosaheptaenoyl-CoA + H2O => (3R)-hydroxy-(6Z,9Z,12Z,15Z,18Z,21Z)-tetracosahexaenoyl-CoA [RHEA:79187]
  a very-long-chain (3R)-3-hydroxyacyl-CoA + NAD(+) => a very-long-chain 3-oxoacyl-CoA + NADH + H(+) [RHEA:78871]
  (3R)-hydroxytriacontanoyl-CoA + NAD(+) => 3-oxo-triacontanoyl-CoA + NADH + H(+) [RHEA:85335]
  (3R)-hydroxyoctacosanoyl-CoA + NAD(+) => 3-oxooctacosanyol-CoA + NADH + H(+) [RHEA:85339]
  (3R)-hydroxyhexacosanoyl-CoA + NAD(+) => 3-oxohexacosanoyl-CoA + NADH + H(+) [RHEA:78635]
  (3R)-hydroxytetracosanoyl-CoA + NAD(+) => 3-oxotetracosanoyl-CoA + NADH + H(+) [RHEA:78563]
  (3R)-hydroxy-(17Z)-hexacosenoyl-CoA + NAD(+) => 3-oxo-(17Z)-hexacosenoyl-CoA + NADH + H(+) [RHEA:83123]
  (3R)-hydroxy-(15Z)-tetracosenoyl-CoA + NAD(+) => 3-oxo-(15Z)-tetracosenoyl-CoA + NADH + H(+) [RHEA:86175]
  (3R)-hydroxy-(6Z,9Z,12Z,15Z,18Z)-tetracosapentaenoyl-CoA + NAD(+) => 3-oxo-(6Z,9Z,12Z,15Z,18Z)-tetracosapentaenoyl-CoA + NADH + H(+) [RHEA:84383]
  (3R)-hydroxy-(6Z,9Z,12Z,15Z,18Z,21Z)-tetracosahexaenoyl-CoA + NAD(+) => 3-oxo-(6Z,9Z,12Z,15Z,18Z,21Z)-tetracosahexaenoyl-CoA + NADH + H(+) [RHEA:79191]
  a long-chain (2E)-enoyl-CoA + H2O => a long-chain (3R)-hydroxyacyl-CoA [RHEA:78931]
  (2E)-docosenoyl-CoA + H2O => (3R)-hydroxydocosanoyl-CoA [RHEA:39187]
  (2E)-eicosenoyl-CoA + H2O => (3R)-hydroxyeicosanoyl-CoA [RHEA:39175]
  (2E)-octadecenoyl-CoA + H2O => (3R)-hydroxyoctadecanoyl-CoA [RHEA:39155]
  (2E)-hexadecenoyl-CoA + H2O => (3R)-hydroxyhexadecanoyl-CoA [RHEA:39159]
  (2E)-tetradecenoyl-CoA + H2O => (3R)-hydroxytetradecanoyl-CoA [RHEA:78643]
  (2E,13Z)-docosadienoyl-CoA + H2O => (3R)-hydroxy-(13Z)-docosenoyl-CoA [RHEA:39259]
  (2E,11Z)-eicosadienoyl-CoA + H2O => (3R)-hydroxy-(11Z)-eicosenoyl-CoA [RHEA:39247]
  (2E,9Z)-octadecadienoyl-CoA + H2O => (3R)-hydroxy-(9Z)-octadecenoyl-CoA [RHEA:86491]
  (2E,7Z)-hexadecadienoyl-CoA + H2O => (3R)-hydroxy-(7Z)-hexadecenoyl-CoA [RHEA:86587]
  (2E,5Z)-tetradecadienoyl-CoA + H2O => (3R)-hydroxy-(5Z)-tetradecenoyl-CoA [RHEA:86595]
  (2E,11Z)-docosadienoyl-CoA + H2O => (3R)-hydroxy-(11Z)-docosenoyl-CoA [RHEA:87091]
  (2E,9Z)-eicosadienoyl-CoA + H2O => (3R)-hydroxy-(9Z)-eicosenoyl-CoA [RHEA:87095]
  (2E,7Z)-octadecadienoyl-CoA + H2O => (3R)-hydroxy-(7Z)-octadecenoyl-CoA [RHEA:87111]
  (2E,5Z)-hexadecadienoyl-CoA + H2O => (3R)-hydroxy-(5Z)-hexadecenoyl-CoA [RHEA:87115]
  (2E,7Z,10Z,13Z,16Z)-docosapentaenoyl-CoA + H2O => (3R)-hydroxy-(7Z,10Z,13Z,16Z)-docosatetraenoyl-CoA [RHEA:39327]
  (2E,7Z,10Z,13Z,16Z,19Z)-docosahexaenoyl-CoA + H2O => (3R)-hydroxy-(7Z,10Z,13Z,16Z,19Z)-docosapentaenoyl-CoA [RHEA:39463]
  (2E,8Z,11Z,14Z)-eicosatetraenoyl-CoA + H2O => (3R)-hydroxy-(8Z,11Z,14Z)-eicosatrienoyl-CoA [RHEA:39315]
  (2E,8Z,11Z,14Z,17Z)-eicosapentaenoyl-CoA + H2O => (3R)-hydroxy-(8Z,11Z,14Z,17Z)-eicosatetraenoyl-CoA [RHEA:39451]
  (2E,6Z,9Z,12Z)-octadecatetraenoyl-CoA + H2O => (3R)-hydroxy-(6Z,9Z,12Z)-octadecatrienoyl-CoA [RHEA:84915]
  (2E,6Z,9Z,12Z,15Z)-octadecapentaenoyl-CoA + H2O => 3R-hydroxy-(6Z,9Z,12Z,15Z)-octadecatetraenoyl-CoA [RHEA:84807]
  (2E,7Z,10Z)-hexadecatrienoyl-CoA + H2O => (3R)-hydroxy-(7Z,10Z)-hexadecadienoyl-CoA [RHEA:84919]
  (2E,7Z,10Z,13Z)-hexadecatetraenoyl-CoA + H2O => (3R)-hydroxy-(7Z,10Z,13Z)-hexadecatrienoyl-CoA [RHEA:84811]
  (2E,8Z,11Z)-tetradecatrienoyl-CoA + H2O => (3R)-hydroxy-(8Z,11Z)-tetradecadienoyl-CoA [RHEA:84823]
  a long-chain (3R)-hydroxyacyl-CoA + NAD(+) => a long-chain 3-oxo-fatty acyl-CoA + NADH + H(+) [RHEA:78935]
  (3R)-hydroxydocosanoyl-CoA + NAD(+) => 3-oxodocosanoyl-CoA + NADH + H(+) [RHEA:78579]
  (3R)-hydroxyeicosanoyl-CoA + NAD(+) => 3-oxoeicosanoyl-CoA + NADH + H(+) [RHEA:78595]
  (3R)-hydroxyoctadecanoyl-CoA + NAD(+) => 3-oxooctadecanoyl-CoA + NADH + H(+) [RHEA:78607]
  (3R)-hydroxyhexadecanoyl-CoA + NAD(+) => 3-oxohexadecanoyl-CoA + NADH + H(+) [RHEA:40243]
  (3R)-hydroxytetradecanoyl-CoA + NAD(+) => 3-oxotetradecanoyl-CoA + NADH + H(+) [RHEA:78667]
  (3R)-hydroxy-(13Z)-docosenoyl-CoA + NAD(+) => 3-oxo-(13Z)-docosenoyl-CoA + NADH + H(+) [RHEA:86171]
  (3R)-hydroxy-(11Z)-eicosenoyl-CoA + NAD(+) => 3-oxo-(11Z)-eicosenoyl-CoA + NADH + H(+) [RHEA:86179]
  (3R)-hydroxy-(9Z)-octadecenoyl-CoA + NAD(+) => 3-oxo-(9Z-octadecenoyl)-CoA + NADH + H(+) [RHEA:86183]
  (3R)-hydroxy-(7Z)-hexadecenoyl-CoA + NAD(+) => 3-oxo-(7Z-hexadecenoyl)-CoA + NADH + H(+) [RHEA:86187]
  (3R)-hydroxy-(5Z)-tetradecenoyl-CoA + NAD(+) => 3-oxo-(5Z-tetradecenoyl)-CoA + NADH + H(+) [RHEA:86191]
  (3R)-hydroxy-(11Z)-docosenoyl-CoA + NAD(+) => 3-oxo-(11Z)-docosenoyl-CoA + NADH + H(+) [RHEA:86195]
  (3R)-hydroxy-(9Z)-eicosenoyl-CoA + NAD(+) => 3-oxo-(9Z)-eicosenoyl-CoA + NADH + H(+) [RHEA:86199]
  (3R)-hydroxy-(7Z)-octadecenoyl-CoA + NAD(+) => 3-oxo-(7Z)-octadecenoyl-CoA + NADH + H(+) [RHEA:86203]
  (3R)-hydroxy-(5Z)-hexadecenoyl-CoA + NAD(+) => 3-oxo-(5Z)-hexadecenoyl-CoA + NADH + H(+) [RHEA:86207]
  (3R)-hydroxy-(7Z,10Z,13Z,16Z)-docosatetraenoyl-CoA + NAD(+) => (7Z,10Z,13Z,16Z)-3-oxodocosatetraenoyl-CoA + NADH + H(+) [RHEA:84387]
  (3R)-hydroxy-(7Z,10Z,13Z,16Z,19Z)-docosapentaenoyl-CoA + NAD(+) => 3-oxo-(7Z,10Z,13Z,16Z,19Z)-docosapentaenoyl-CoA + NADH + H(+) [RHEA:84307]
  (3R)-hydroxy-(8Z,11Z,14Z)-eicosatrienoyl-CoA + NAD(+) => 3-oxo-(8Z,11Z,14Z)-eicosatrienoyl-CoA + NADH + H(+) [RHEA:84867]
  (3R)-hydroxy-(8Z,11Z,14Z,17Z)-eicosatetraenoyl-CoA + NAD(+) => 3-oxo-(8Z,11Z,14Z,17Z)-eicosatetraenoyl-CoA + NADH + H(+) [RHEA:84795]
  (3R)-hydroxy-(6Z,9Z,12Z)-octadecatrienoyl-CoA + NAD(+) => 3-oxo-(6Z,9Z,12Z)-octadecatrienoyl-CoA + NADH + H(+) [RHEA:84871]
  3R-hydroxy-(6Z,9Z,12Z,15Z)-octadecatetraenoyl-CoA + NAD(+) => 3-oxo-(6Z,9Z,12Z,15Z)-octadecatetraenoyl-CoA + NADH + H(+) [RHEA:84803]
  (3R)-hydroxy-(7Z,10Z)-hexadecadienoyl-CoA + NAD(+) => 3-oxo-(7Z,10Z)-hexadecadienoyl-CoA + NADH + H(+) [RHEA:84875]
  (3R)-hydroxy-(7Z,10Z,13Z)-hexadecatrienoyl-CoA + NAD(+) => 3-oxo-(7Z,10Z,13Z)-hexadecatrienoyl-CoA + NADH + H(+) [RHEA:84815]
  (3R)-hydroxy-(8Z,11Z)-tetradecadienoyl-CoA + NAD(+) => 3-oxo-(8Z,11Z)-tetradecadienoyl-CoA + NADH + H(+) [RHEA:84831]
  a medium-chain (2E)-enoyl-CoA + H2O => a medium-chain (3R)-hydroxyacyl-CoA [RHEA:78867]
  (2E)-dodecenoyl-CoA + H2O => (3R)-3-hydroxydodecanoyl-CoA [RHEA:44024]
  (2E)-decenoyl-CoA + H2O => (3R)-3-hydroxydecanoyl-CoA [RHEA:45992]
  (2E)-octenoyl-CoA + H2O => (3R)-hydroxyoctanoyl-CoA [RHEA:40187]
  a medium-chain (3R)-hydroxyacyl-CoA + NAD(+) => a medium-chain 3-oxoacyl-CoA + NADH + H(+) [RHEA:78875]
  (3R)-3-hydroxydodecanoyl-CoA + NAD(+) => 3-oxododecanoyl-CoA + NADH + H(+) [RHEA:78671]
  (3R)-3-hydroxydecanoyl-CoA + NAD(+) => 3-oxodecanoyl-CoA + NADH + H(+) [RHEA:45832]
  (3R)-hydroxyoctanoyl-CoA + NAD(+) => 3-oxooctanoyl-CoA + NADH + H(+) [RHEA:40191]
  (2E)-hexadecenedioyl-CoA + H2O => (3R)-hydroxyhexadecanedioyl-CoA [RHEA:40255]
  (3R)-hydroxyhexadecanedioyl-CoA + NAD(+) => 3-oxohexadecanedioyl-CoA + NADH + H(+) [RHEA:40263]
  (24E)-3alpha,7alpha,12alpha-trihydroxy-5beta-cholest-24-en-26-oyl-CoA + H2O => (24R,25R)-3alpha,7alpha,12alpha,24-tetrahydroxy-5beta-cholestan-26-oyl-CoA [RHEA:18933]
  (24R,25R)-3alpha,7alpha,12alpha,24-tetrahydroxy-5beta-cholestan-26-oyl-CoA + NAD(+) => 3alpha,7alpha,12alpha-trihydroxy-24-oxo-5beta-cholestan-26-oyl-CoA + NADH + H(+) [RHEA:47088]
  Location: Peroxisome
  Evidence for the pathway: by similarity
